Relations of Homo sapiens LINC02872 in Comparative Toxicogenomics Database, through Pathway Commons

LINC02872 is affected by 4,4'-sulfonyldiphenol [PMID 31601247]; S-(1,2-dichlorovinyl)-L-cysteine [PMID 35811015]; benzo[a]pyrene [PMID 27901495]; lipopolysaccharide [PMID 35811015].